# CDH5-KDR-PECAM1 complex

Organism: Homo sapiens
Source: CORUM
Cell line: COS-7 cells
Purification: coimmunoprecipitation
Reference: PMID 16163360

PECAM-1 (which directly transmits mechanical force), vascular endothelial cell cadherin (which functions as an adaptor) and VEGFR2 (which activates phosphatidylinositol-3-OH kinase) comprise a mechanosensory complex that mediates the endothelial cell response to fluid shear stress. Together, these receptors are sufficient to confer responsiveness to flow in heterologous cells.

Subunits (3):
- KDR (kinase insert domain receptor): Vascular endothelial growth factor receptor 2
- PECAM1 (platelet and endothelial cell adhesion molecule 1): Platelet endothelial cell adhesion molecule
- CDH5 (cadherin 5): Cadherin-5

Synonyms: PECAM-1-VE-cadherin-VEGFR2 complex
Functions: cell surface receptor protein tyrosine kinase signaling pathway; response to fluid shear stress; vascular endothelial growth factor receptor signaling pathway; regulation of vasculature development
